PKA activation signaling ( GPCR Dopamine D1like receptor signaling pathway )

Organism: Homo sapiens
Source: INOH (Pathway Commons 12) MI0025020

PMID: 15521361, 14734786

Steps in order:

Reaction 1: Binding
Inputs: G alpha s_GTP [plasma membrane] + adenylate cyclase type V [integral component of plasma membrane]
Outputs: adenylate cyclase type V:G alpha s_GTP [plasma membrane]
Where:
  G alpha s_GTP = complex of GTP, G alpha s
  G alpha s: any of GNAS
  adenylate cyclase type V: any of ADCY5
  adenylate cyclase type V:G alpha s_GTP = complex of adenylate cyclase type V, G alpha s_GTP
PMID: 15521361
Next: step 2

Reaction 2: Hydrolysis
Inputs: ATP
Outputs: cAMP
Location: extrinsic component of cytoplasmic side of plasma membrane
Enzyme or catalyst: adenylate cyclase type V [integral component of plasma membrane]
Where:
  cAMP = 3',5'-cyclic AMP
PMID: 15521361
Next: step 3

Reaction 3: Binding
Inputs: cAMP + PKA regulatory subunit
Outputs: PKA:cAMP
Location: extrinsic component of cytoplasmic side of plasma membrane
Where:
  PKA regulatory subunit: any of PRKAR1A, PRKAR2B, PRKAR1B, PRKAR2A
  PKA:cAMP = complex of cAMP, PKA
  PKA = complex of PKA regulatory subunit, PKA catalytic subunit
  PKA catalytic subunit: family of Homo sapiens PRKACA, PRKACG, PRKACB; Drosophila melanogaster Pka-C1
PMID: 15521361, 14734786, 12834807, 15023366

Members (9): ADCY5, GNAS, PRKACA, PRKACB, PRKACG, PRKAR1A, PRKAR1B, PRKAR2A, PRKAR2B
Drosophila melanogaster genes: Pka-C1